4-hydroxybenoyl-CoA (cpd16876) in ModelSEED biochemistry

formula C28H36N7O18P3S, charge -4

BiGG 4hbzcoa

Formed in:
- H2O + NAD + CoA + 4-Coumaroyl-CoA <=> NADH + Acetyl-CoA + H+ + 4-hydroxybenoyl-CoA (rxn13207)
Consumed in:
- H2O + 4-hydroxybenoyl-CoA <=> CoA + H+ + 4-Hydroxybenzoate (rxn13208)